Aass (MGI:MGI:1353573)
Organism: Mus musculus
Type: Gene Ontology causal activity model

Annotated activities:
- Aass acts causally upstream of or within L-lysine catabolic process [direct assay: PMID 10567240]